Probable polypeptide N-acetylgalactosaminyltransferase 8 (gene GALNT8, UniProt Q9NY28, HMDBP00996, locus 12p13.3); also called GalNAc-T8, Polypeptide GalNAc transferase 8, Protein-UDP acetylgalactosaminyltransferase 8, UDP-GalNAc:polypeptide N-acetylgalactosaminyltransferase 8, pp-GaNTase 8

Organism: Homo sapiens
EC: 2.4.1.41
Location: Golgi apparatus membrane; Single-pass type II membrane protein
General function: Cell wall/membrane/envelope biogenesis
Specific function: Probably catalyzes the initial reaction in O-linked oligosaccharide biosynthesis, the transfer of an N-acetyl-D-galactosamine residue to a serine or threonine residue on the protein receptor (By similarity).
Domains: Glycos_transf_2 (PF00535), Ricin_B_lectin (PF00652)

Reactions
UDP-N-acetyl-alpha-D-galactosamine + polypeptide = Uridine 5'-diphosphate + N-acetyl-alpha-D-galactosaminyl-polypeptide (experimental data)
UDP-N-acetyl-D-galactosamine + Protein serine = UDP+Tn antigen (experimental data; R05907)

Associated metabolites
Calcium; Manganese; Uridine diphosphate-N-acetylgalactosamine; Uridine 5'-diphosphate; Lactosamine; UDP-N-acetyl-alpha-D-galactosamine

Pathways
Mucin type O-glycan biosynthesis (map00512); protein glycosylation

Gene Ontology
Biological process: post-translational protein modification; O-glycan processing
Cellular component: integral to membrane; Golgi membrane
Molecular function: polypeptide N-acetylgalactosaminyltransferase activity

References
PMID 15489334, PMID 10767557